Organism: Homo sapiens

Regulation collected from pathway and interaction resources:
LTBP2 (Latent-transforming growth factor beta-binding protein 2) activates [this gene product] [SIGNOR; PMID 19681046]
Signalling regulators without a cited paper, each activates [this gene product]: PLG [KEGG-MEDICUS]
FOXO1 (Forkhead box protein O1) represses transcription of [this gene product] [ReMap, TFactS, DoRothEA confidence D; PMID 17254969]
HOXD13 (Homeobox protein Hox-D13) induces transcription of [this gene product] [ExTRI, Pavlidis2021; PMID 18407260]
PARP1 (Poly [ADP-ribose] polymerase 1) regulates transcription of [this gene product] [TRRUST; PMID 23860323]
SP1 (Transcription factor Sp1) induces transcription of [this gene product] [ExTRI, TRRUST, DoRothEA confidence D; PMID 23860323]
STAT6 (Signal transducer and activator of transcription 6) regulates transcription of [this gene product] [PAZAR; PMID 21828071]
TAL1 (T-cell acute lymphocytic leukemia protein 1) induces transcription of [this gene product] [HTRI, HTRIdb, DoRothEA confidence D; PMID 20028976]
hsa-miR-29a-3p targets the mRNA of [this gene product] [miRTarBase; PMID 22745231, 25241894]
hsa-miR-29c targets the mRNA of [this gene product] [miRTarBase, miRecords; PMID 18390668, 22745231]
hsa-miR-29b targets the mRNA of [this gene product] [miRTarBase; PMID 22745231]
hsa-miR-486 targets the mRNA of [this gene product] [miRTarBase; PMID 27133060]
hsa-miR-588 targets the mRNA of [this gene product] [miRTarBase; PMID 32169113]
hsa-miR-767-5p targets the mRNA of [this gene product] [miRTarBase; PMID 22745231]
Binding partners, no direction known: ELN [HINT, HPRD, Lit-BM-17; PMID 10825173, 19570982]; FBLN2 [HPRD, SPIKE; PMID 8702639, 9886271, 16713569]; [this gene product] [DIP, HINT, IntAct; PMID 18448684, 24035709, 15062093, 19755719, 25034023]; FBN2 [HPRD, MPPI; PMID 10359653, 10504303]; LOX [HINT, Lit-BM-17; PMID 19570982, 19755719]; MFAP2 [HINT, HPRD, Lit-BM-17; PMID 11481325, 15980072, 19755719]; RHOB [InnateDB, SPIKE; PMID 19637314]

Intercellular roles and location: ecm, extracellular, intracellular, secreted

Target: FBN1
Identifier: P35555
Protein name: Fibrillin-1